Glycolysis in Dictyoglomus thermophilum (strain ATCC 35947 / DSM 3960 / H-6-12)

Class: Carbohydrate degradation

Sub-pathway: D-glyceraldehyde 3-phosphate from glycerone phosphate
Step 1 of 1: Triosephosphate isomerase, gene tpiA (DICTH_1005), UniProt B5YE97, EC 5.3.1.1
  D-glyceraldehyde 3-phosphate = dihydroxyacetone phosphate [RHEA:18585]
  Location: Cytoplasm
  Function: Involved in the gluconeogenesis. Catalyzes stereospecifically the conversion of dihydroxyacetone phosphate (DHAP) to D-glyceraldehyde-3-phosphate (G3P).
  Evidence for the pathway: by sequence model

Sub-pathway: pyruvate from D-glyceraldehyde 3-phosphate
Step 2 of 5: Phosphoglycerate kinase, gene pgk (DICTH_1003), UniProt B5YE95, EC 2.7.2.3
  (2R)-3-phosphoglycerate + ATP = (2R)-3-phospho-glyceroyl phosphate + ADP [RHEA:14801]
  Location: Cytoplasm
  Evidence for the pathway: by sequence model
Step 4 of 5: Enolase, gene eno (DICTH_1319), UniProt B5YF30, EC 4.2.1.11
  (2R)-2-phosphoglycerate = phosphoenolpyruvate + H2O [RHEA:10164]
  Cofactors: Mg(2+)
  Location: Cytoplasm. Secreted. Cell surface
  Evidence for the pathway: by sequence model
